Nuclear receptors in lipid metabolism and toxicity
Mus musculus pathway, WikiPathways WP431
This pathway was inferred from Homo sapiens pathway WP299(r21309)] with a 76% conversion rate.
Classified as: lipid metabolic pathway

Nuclear receptors are transcription factors that are activated upon binding to its ligands. Initially, they had been classified as classic endocrine nuclear hormone receptors and orphan receptors. However, further studies have led to the identification of lipid ligands for some of these adopted orphan receptors, which are responsible for lipid metabolism, storage or elimination. One of the characteristics of these receptors is that they act by forming heterodimers with retinoid X receptor (RXR). The receptors include peroxisome proliferators-Activated receptors (PPARs) for fatty acids, liver X receptor (LCR) for oxysterols, Farnesoid X receptors (FXR) for bile acids and steroid xenobiotic receptor/X receptor (SXR/PXR or Nsil2) for xenobiotics. Other orphan receptors also require RXR for its functions are vitamin D receptor (VDR) for vitamin D and retinoic acid receptor (RAR) for retinoid acids, although these receptors are not involved in lipid metabolism. Upon binding to various ligands, three classes of proteins are synthesized including lipid binding proteins, the ATP-binding cassette (ABC) transporters and cytochrome P450 member proteins which catalyzes lipid anabolism, metabolism and elimination.
In addition to lipid metabolism, some members of the cytochrome P450 family genes are responsible for activation of procarcinogens, detoxification of environmental toxins and metabolism of drugs and xenobiotics. In particular, CAR, Nsil2 and recently identified VDR are important in up-regulation of these cytochromes. Of all the human cytochrome P450 genes, only a few CYP1A2, CYP2C9, CYP2C19, CYP2D6, CYP2E1 and CYP3A4 account for most toxicity effects, specifically CYP3A is responsible for clearing approximately half of the clinically prescribed drugs. For instance, acetaminophen, one of the most commonly used drug, is toxic in high doses due to the activation of CAR and the drugs subsequent conversion to acetyl-p-benzoquinone imine (NAPQI) by CYP1A2, CYP2E1 and CYP3A.

Converted to human by GenMAPP.org

How the pathway is wired (the order is not curated; it follows the arrows of the diagram):
1. Acetyl-CoA leads to Fatty Acids
2. Acetyl-CoA leads to Isoprenoids
3. Fatty Acids leads to Pparg
4. Fatty Acids leads to Ppard
5. Fatty Acids leads to Ppara
6. Fatty Acids leads to DIET
7. Pparg leads to (Abca1, Cyp4b1) (dashed line)
8. Ppard leads to Abca1 (dashed line)
9. Ppara leads to (CYP4A11, Abcb4, Abcd2, Abcd3) (dashed line)
10. DIET leads to 1,25-Dihydroxyvitamin D3s
11. 1,25-Dihydroxyvitamin D3s leads to Vdr
12. Vdr leads to (CYP2C9, CYP3A4, Cyp2b10, Cyp24a1) (dashed line)
13. Isoprenoids leads to Lanosterol
14. Lanosterol leads to 7-Dehydrocholesterol
15. 7-Dehydrocholesterol leads to 1,25-Dihydroxyvitamin D3s (promoted by Cyp27b1)
16. 7-Dehydrocholesterol leads to Cholesterol
17. Cholesterol leads to Bile Acids (promoted by Cyp7a1)
18. Cholesterol leads to Oxysterol
19. Cholesterol leads to Steroids
20. Bile Acids leads to Nr1h4
21. Nr1h4 leads to (Abcb11, Cyp8b1, Cyp7a1) (dashed line)
22. Oxysterol leads to Nr1h3
23. Nr1h3 leads to (Abcg5, Abcg1, Cyp7a1, Abca1, abcg6) (dashed line)
24. Steroids leads to Nr1i3
25. Steroids leads to Nr1i2
26. Nr1i3 leads to (CYP3A4, Cyp1a2, Abcc3, Cyp2b10, Cyp2e1, CYP2C9) (dashed line)
27. Nr1i2 leads to (Abcc2, CYP3A4, Abcb1a, CYP2C9) (dashed line)
28. DIET leads to Retinoic acid
29. DIET leads to Cholesterol
30. DIET leads to Xenobiotics
31. Retinoic acid leads to Rarg
32. Retinoic acid leads to Rara
33. Retinoic acid leads to Rarb
34. Rarg leads to Cyp26a1 (dashed line)
35. Rara leads to Cyp26a1 (dashed line)
36. Rarb leads to Cyp26a1 (dashed line)
37. Xenobiotics leads to Nr1i3
38. Xenobiotics leads to Nr1i2

Members (30): Abca1, Ppara, Abcc2, Pparg, Nr1i2, Abcb11, Rara, Cyp8b1, Cyp1a2, Abcg5, Abcg1, Cyp26a1, Nr1i3, Vdr, Abcc3, Cyp2b10, Cyp7a1, Rarb, Cyp27b1, Rarg, Cyp4b1, Abcb4, Cyp24a1, Nr1h3, Abcb1a, Nr1h4, Cyp2e1, Abcd2, Ppard, Abcd3

Compounds: Fatty Acids (CHEBI:35366), Steroids, Cholesterol (HMDB0000067), 7-Dehydrocholesterol (HMDB0000032), 1,25-Dihydroxyvitamin D3s (HMDB0000969), Bile Acids (CHEBI:3098), Retinoic acid (HMDB0001852), Acetyl-CoA (HMDB0001206), Lanosterol (CHEBI:16521), Oxysterol, Isoprenoids (CHEBI:24913)

Notes on components:
- Nr1h4: Farnesoid X-activated receptor